Diethylstilbestrol
Oncorhynchus mykiss, Comparative Toxicogenomics Database, MeSH D004054

Diethylstilbestrol results in increased expression of mRNA:
- CD82, CHUK, ESR1, ESR2, VTG1, ZRP (PMID 17823450)

Diethylstilbestrol results in decreased expression of mRNA:
- BMP7, BRMS1L, MMP, SPAST, TWIST1B (PMID 17823450)

Diethylstilbestrol binds to protein:
- ER (PMID 16398133)
- ESR1 (PMID 11162928)
- SHBG (PMID 11792437)

Diethylstilbestrol results in increased activity of protein:
- ESR1 (PMID 11331656)
